Curated chemical-gene interactions, Comparative Toxicogenomics Database
Organism: organism not stated

The compound results in decreased activity of protein:
- HMOX1 (PMID 12690112)

The compound results in decreased susceptibility to protein:
- HMOX1 (PMID 16198371)

Interactions in context:
- the compound inhibits the reaction [cobaltiprotoporphyrin results in decreased susceptibility to AGT protein modified form] (PMID 15226216)
- the compound inhibits the reaction [HMOX1 protein results in decreased susceptibility to AGT protein modified form] (PMID 15226216)
- the compound inhibits the reaction [Lansoprazole inhibits the reaction [CXCL1 protein results in increased expression of HMOX1 protein]] (PMID 19628634)
- the compound promotes the reaction [HMOX1 results in increased susceptibility to motexafin gadolinium] (PMID 17018578)
- the compound promotes the reaction [[PDGFA protein binds to PDGFB protein] which results in increased expression of and results in increased activity of HMOX1 protein] (PMID 12690112)
- [the compound results in decreased activity of HMOX1 protein] results in increased susceptibility to [PDGFA protein binds to PDGFB protein] (PMID 12690112)
- 2-(2-amino-3-methoxyphenyl)-4H-1-benzopyran-4-one inhibits the reaction [the compound promotes the reaction [[PDGFA protein binds to PDGFB protein] which results in increased phosphorylation of MAPK1 protein]] (PMID 12690112)
- Bilirubin inhibits the reaction [the compound promotes the reaction [[PDGFA protein binds to PDGFB protein] which results in increased phosphorylation of MAPK1 protein]] (PMID 12690112)
- the compound promotes the reaction [[PDGFA protein binds to PDGFB protein] which results in increased phosphorylation of MAPK1 protein] (PMID 12690112)
- 2-(2-amino-3-methoxyphenyl)-4H-1-benzopyran-4-one inhibits the reaction [the compound promotes the reaction [[PDGFA protein binds to PDGFB protein] which results in increased phosphorylation of MAPK3 protein]] (PMID 12690112)
- Bilirubin inhibits the reaction [the compound promotes the reaction [[PDGFA protein binds to PDGFB protein] which results in increased phosphorylation of MAPK3 protein]] (PMID 12690112)
- the compound promotes the reaction [[PDGFA protein binds to PDGFB protein] which results in increased phosphorylation of MAPK3 protein] (PMID 12690112)
- the compound inhibits the reaction [TXN protein results in increased expression of VEGFA protein] (PMID 16198371)
- the compound inhibits the reaction [Vehicle Emissions results in increased secretion of VEGFA protein] (PMID 22507881)

Compound: tin protoporphyrin IX (MeSH C032628)
